Ironomycin cytotoxic effects alone and in combination with other drugs
Ironomycin induces mantle cell lymphoma cell death by targeting iron metabolism addiction. Sara Ovejero, et al. Theranostics. 2025;15(7). PMC11898298, F6

Model of ironomycin cytotoxic effects alone and in combination with other drugs. (A) Ironomycin sequesters iron in lysosomes triggering different cellular responses: (1) the production of ROS through the Fenton reaction that cause peroxidation of lipids, which require GPX4 activity to be detoxified, and DNA damage that will cause cell cycle arrest; (2) impairment of mitochondrial metabolism and ATP production; (3) ER stress characterized by the activation of UPR, notably the IRE1α signaling pathway. High levels of lipid peroxidation, DNA damage, mitochondrial activity impairment and sustained ER stress lead to ferroptosis and apoptosis. Combination of ironomycin with BH3 mimetics have a synergistic toxic effect in MCL cells. (B) Ironomycin downregulates BCR-signaling and synergizes with ibrutinib. Combination of both drugs further increases a sustained UPR that leads to apoptosis. Figures were created with Biorender.com

Possible Homo sapiens genes, matched automatically to the figure's text: GPX4, BAX, BTK, BCR, CARD11
